MNXR103463: Palmitoyl Coenzyme A Hydrolase

Reaction: H(+) + docosanoate + CoA = docosanoyl-CoA + H2O
Mass and charge balanced.
EC numbers: 3.1.2.-; 3.1.2.2 (palmitoyl-CoA hydrolase)

The same reaction in each source database:
- BiGG RE0578C (Palmitoyl Coenzyme A Hydrolase): Coenzyme A + H+ + Behenate, Docosanoate = H2O H2O + Docosanoyl Coenzyme A
- BiGG RE0578M (RE0578): Coenzyme A + H+ + Behenate, Docosanoate = H2O H2O + Docosanoyl Coenzyme A
- BiGG RE0578X (RE0578): Coenzyme A + H+ + Behenate, Docosanoate = H2O H2O + Docosanoyl Coenzyme A
- KEGG R08184: Docosanoyl-CoA + H2O <=> CoA + Docosanoic acid
- Rhea 40783: docosanoyl-CoA + H2O = docosanoate + CoA + H(+)
- SABIO-RK 6600: H2O + Behenoyl-CoA = Coenzyme A + Behenic acid
- ModelSEED rxn11719 (R08184): H2O + Behenoyl-CoA = CoA + H+ + Docosanoate
- VMH RE0578C: Water + docosanoylcoa => h + Coenzyme A + Behenic acid
- VMH RE0578M: Water + docosanoylcoa => h + Coenzyme A + Behenic acid
- VMH RE0578X: Water + docosanoylcoa => h + Coenzyme A + Behenic acid
